# Aminodeoxychorismate lyase (pabC, b1096, UniProt P28305); also called 4-amino-4-deoxychorismate lyase, ADC lyase, ADCL

Organism: Escherichia coli K-12 MG1655
EC: 4.1.3.38
General function: Involved in 4-amino-4-deoxychorismate lyase activity
Specific function: Converts 4-amino-4-deoxychorismate into 4-aminobenzoate (PABA) and pyruvate

## Reactions
4-amino-4-deoxychorismate + 4-Amino-4-deoxychorismate => Pyruvic acid + Hydrogen ion + p-Aminobenzoic acid

## Metabolites
4-Amino-4-deoxychorismate; Hydrogen ion; p-Aminobenzoic acid; Pyruvic acid

## Gene Ontology
Function: 4-amino-4-deoxychorismate lyase activity; binding; carbon-carbon lyase activity; catalytic activity; cofactor binding; lyase activity; oxo-acid-lyase activity; pyridoxal phosphate binding
Process: cellular amino acid and derivative metabolic process; cellular amino acid biosynthetic process; cellular amino acid metabolic process; cellular metabolic process; folic acid biosynthetic process; metabolic process

## References
PMID 9278503, PMID 1644759, PMID 2071583, PMID 16738553, PMID 10876155, PMID 8905232, PMID 2251281